Organism: Litchfieldella anticariensis (strain DSM 16096 / CECT 5854 / CIP 108499 / LMG 22089 / FP35) (Halomonas anticariensis)

Sub-pathway: O-succinyl-L-homoserine from L-homoserine
Step 1 of 1: Homoserine O-succinyltransferase, gene metXS, UniProt S2L5R8, EC 2.3.1.46
  L-homoserine + succinyl-CoA = O-succinyl-L-homoserine + CoA [RHEA:22008] PMID:28581482
  Location: Cytoplasm
  Function: Transfers a succinyl group from succinyl-CoA to L-homoserine, forming succinyl-L-homoserine. In vitro, also has serine succinyl transferase activity.
  Evidence for the pathway: by sequence model

Pathway: L-methionine biosynthesis via de novo pathway (amino-acid biosynthesis) in Litchfieldella anticariensis (strain DSM 16096 / CECT 5854 / CIP 108499 / LMG 22089 / FP35) (Halomonas anticariensis).
